EC 3.2.1.40: alpha-L-rhamnosidase (BRENDA) (part 3 of 5)
Reaction: 4',5,7-trihydroxyflavanone 7-rhamnoglucoside + H2O = 4',5,7-trihydroxyflavanone 7-glucoside + alpha-L-rhamnose

Protein in Penicillium tardum: studied in [Borzova 2022]
Natural substrates and products in Penicillium tardum: hesperidin + H2O -> ? [Borzova 2022]; naringin + H2O -> ? [Borzova 2022]; narirutin + H2O -> ? [Borzova 2022]; neohesperidin + H2O -> ? [Borzova 2022]; rutin + H2O -> ? [Borzova 2022]
Substrates and products in Penicillium tardum: 4-nitrophenyl alpha-L-rhamnopyranoside + H2O -> 4-nitrophenol + L-rhamnopyranose (91% conversion) [Borzova 2022]; hesperidin + H2O -> ? (97% conversion, hydrolysis of alpha-1,2-linked rhamnose) [Borzova 2022]; the enzyme shows no activity toward synthetic substrates with beta-linked carbohydrates (4-nitrophenyl beta-D-glucopyranoside, 4-nitrophenyl beta-D-galactopyranoside, and 4-nitrophenyl beta-N-acetylglucosaminide), which indicates the ability to derhamnosylate plant flavonoids, but not completely deglycosylate them. The enzyme is highly selective for terminal alpha-1,2-linked rhamnose [Borzova 2022]; naringin + H2O -> ? (98% conversion, hydrolysis of alpha-1,2-linked rhamnose) [Borzova 2022]; narirutin + H2O -> ? (60% conversion, hydrolysis of alpha-1,6-linked rhamnose) [Borzova 2022]; neohesperidin + H2O -> ? (70% conversion, hydrolysis of alpha-1,6-linked rhamnose) [Borzova 2022]; rutin + H2O -> ? (10% conversion, hydrolysis of alpha-1,6-linked rhamnose) [Borzova 2022]
Activators (+) in Penicillium tardum: 2-phenanthroline (slight activation at 10 mM) [Borzova 2022]; Ca2+ (activates 70% at 10 mM. The effect of the Ca2+ cation may be related to the stabilization of the tertiary structure of the protein. Forming ionic bonds with two different amino acid residues, Ca2+ ions can act as a stabilizing bridge similar to disulfide bonds) [Borzova 2022]; NEM (slight activation at 10 mM) [Borzova 2022]
Inhibitors (-) in Penicillium tardum: 1-(3-dimethylaminopropyl)-3-ethylcarbodiimide methiodide (60% inhibition at 10 mM) [Borzova 2022]; 4-chloromercuribenzoate (slight inhibition at 10 mM) [Borzova 2022]; Ag+ (complete inhibition at 10 mM) [Borzova 2022]; Al3+ (90% inhibition at 10 mM) [Borzova 2022]; Cd2+ (complete inhibition at 10 mM) [Borzova 2022]; Co2+ (60% inhibition at 10 mM) [Borzova 2022]; Fe2+ (90% inhibition at 10 mM) [Borzova 2022]; Fe3+ (90% inhibition at 10 mM) [Borzova 2022]; Hg2+ (60% inhibition at 10 mM) [Borzova 2022]; L-cysteine (32% inhibition at 10 mM) [Borzova 2022]; L-rhamnose (competitive inhibitor) [Borzova 2022]; chelating agents at a concentration of 10 mM do not affect the activity of Penicillium tardum alpha-L-rhamnosidase. No effect by 2-mercaptoethanol and EDTA at 10 mM [Borzova 2022]; Pb2+ (80% inhibition at 10 mM) [Borzova 2022]
Ki in Penicillium tardum: 2.5 mM for L-rhamnose (pH 5.0, 37°C, versus 4-nitrophenyl alpha-L-rhamnopyranoside) [Borzova 2022]; 4.2 mM for L-rhamnose (pH 5.0, 37°C, versus naringin) [Borzova 2022]
KM in Penicillium tardum: 0.7 mM for 4-nitrophenyl alpha-L-rhamnopyranoside (pH 5.0, 37°C) [Borzova 2022]; 1.34 mM for naringin (pH 5.0, 37°C) [Borzova 2022]
kcat in Penicillium tardum: 294 s-1 for 4-nitrophenyl alpha-L-rhamnopyranoside (pH 5.0, 37°C) [Borzova 2022]; 336 s-1 for naringin (pH 5.0, 37°C) [Borzova 2022]
Specific activity in Penicillium tardum: 33.1 µmol/min/mg (purified extracellular enzyme from culture medium, pH 5.0, 60°C) [Borzova 2022]
Localisation in Penicillium tardum: extracellular (the enzyme is secreted) [Borzova 2022]
Subunits in Penicillium tardum: monomer (1 * 95000, SDS-PAGE) [Borzova 2022]
Molecular weight in Penicillium tardum: 95000 Da (gel filtration) [Borzova 2022]
pH optimum in Penicillium tardum: 5 [Borzova 2022]
pH range in Penicillium tardum: 4-6 (over 40% of maximal activity within this range, profile overview) [Borzova 2022]
Temperature optimum in Penicillium tardum: 60 °C [Borzova 2022]
Temperature range in Penicillium tardum: 35-70 °C (over 40% of maximal activity within this range, profile overview) [Borzova 2022]
Thermal stability in Penicillium tardum: glycerol and glutaraldehyde stabilize the enzyme against thermal denaturation [Borzova 2022]; 45-55 °C (purified extracellular enzyme, pH 4.0-6.0, completely stable for 3 h) [Borzova 2022]; 60-70 °C (purified extracellular enzyme, pH 4.0-6.0, 50-80% activity remaining after 90 min) [Borzova 2022]; 70 °C (the stability of alpha-L-rhamnosidase at 70°C increases twofold in the presence of 20-40% glycerol and 2.3fold in the presence of 4 M sorbitol, pH 5.0) [Borzova 2022]; 75 °C (purified extracellular enzyme, pH 4.0-6.0, with temperature rise up to 75°C in 60 min, the activity decreases by 50%, and after 2.5 h of incubation under these conditions, no more than 5% of the initial activity remains) [Borzova 2022]
Stability in Penicillium tardum: glycerol and glutaraldehyde stabilize the enzyme, while sorbitol does not. The formation of cross-links between amino groups of a protein with the help of glutaraldehyde can lead to the fixation of the active conformation of the molecule and the formation of aggregates with increased stability compared to native enzymes [Borzova 2022]
Purification in Penicillium tardum: native enzyme 27fold from culture supernatant by ammonium sulfate fractionation, dialysis, and gel filtration, followed by anion exchange chromatography, and dialysis [Borzova 2022]
Application in Penicillium tardum: food industry (the enzyme is useful for enzymatic deramnosylation of flavonoids, a convenient tool for improving the quality of citrus juices. The enzyme might be an effective tool for transformation of bioflavonoids in food industry) [Borzova 2022]
kcat/KM Value [1/(mM*s)] in Penicillium tardum: 250.7 (pH 5.0, 37°C) [Borzova 2022]; 420 (pH 5.0, 37°C) [Borzova 2022]

Protein in Lactiplantibacillus plantarum: rhaB2 (C4PG45), rhaB1 (C4PG47) (rhaB2 (C4PG45): isoform RhaB2; rhaB1 (C4PG47): isoform RhaB1) [Avila 2009]
Substrates and products in Lactiplantibacillus plantarum: 4-nitrophenyl alpha-L-rhamnopyranoside + H2O -> 4-nitrophenol + alpha-L-rhamnopyranose [Avila 2009]; 4-nitrophenyl alpha-L-rhamnoside + H2O -> alpha-L-rhamnose + 4-nitrophenol [Avila 2009]; hesperidin + H2O -> hesperetin 7-O-glucoside + alpha-L-rhamnose (11.2% relative activity compared to rutin) [Avila 2009]; hesperidin + H2O -> hesperetin 7-O-glucoside + alpha-L-rhamnose (isoform RhaB2 exhibits highest activity against hesperidin) [Avila 2009]; no activity is detected towards the alpha-1,2 linkage in naringin [Avila 2009]; no activity towards quercitin, gellan gum, vitexin 2-O-rhamnoside, and alpha-chaconine [Avila 2009]; proscillaridin A + H2O -> ? (0.4% relative activity compared to hesperidin) [Avila 2009]; proscillaridin A + H2O -> ? (4.5% relative activity compared to rutin) [Avila 2009]; rutin + H2O -> isoquercitrin + alpha-L-rhamnose (10.1% relative activity compared to hesperidin) [Avila 2009]; rutin + H2O -> isoquercitrin + alpha-L-rhamnose (isoform RhaB1 exhibits highest activity against rutin) [Avila 2009]
Metals and ions in Lactiplantibacillus plantarum: Ca2+ [Avila 2009]; Co2+ [Avila 2009]
Activators (+) in Lactiplantibacillus plantarum: EDTA (a slight activating influence on isoform RhaB1 is observed for EDTA at 10 mM) [Avila 2009]
Inhibitors (-) in Lactiplantibacillus plantarum: 1,10-phenanthroline (less effective inhibitor, when the 1,10-phenanthroline concentration is raised to 10 mM, the activity of isoform RhaB1 decreases by 50%; less effective inhibitor, when the 1,10-phenanthroline concentration is raised to 10 mM, the activity of isoform RhaB2 decreases by 50%) [Avila 2009]; Cu2+ [Avila 2009]; Fe2+ [Avila 2009]; L-rhamnose (isoform RhaB1 is slightly inhibited by L-rhamnose, showing noncompetitive inhibition) [Avila 2009]; Mn2+ [Avila 2009]; dithiothreitol and beta-mercaptoethanol have no or little effect on activity; dithiothreitol and beta-mercaptoethanol have no or little effect on activity [Avila 2009]; phosphoramidon (isoform RhaB1 shows 23.8% residual activity at 1 mM; isoform RhaB2 shows 42.5% residual activity at 1 mM) [Avila 2009]; polyhexamethylene biguanide (1 mM reduces the activity of isoform RhaB1 to 10.9% and isoform RhaB2 to 36.0% residual activity; 1 mM reduces the activity of isoform RhaB1 to 10.9% residual activity) [Avila 2009]; SDS (SDS produces partial inactivation; SDS produces partial inactivation) [Avila 2009]; thiorphan (less effective inhibitor; less effective inhibitor) [Avila 2009]
Ki in Lactiplantibacillus plantarum: 19.88 mM for L-rhamnose (isoform RhaB1) [Avila 2009]
KM in Lactiplantibacillus plantarum: 0.51 mM for 4-nitrophenyl alpha-L-rhamnopyranoside (isoform RhaB2) [Avila 2009]; 0.57 mM for 4-nitrophenyl alpha-L-rhamnopyranoside (isoform RhaB1) [Avila 2009]; 0.78 mM for hesperidin (isoform RhaB2) [Avila 2009]; 1.06 mM for rutin (isoform RhaB2) [Avila 2009]; 1.77 mM for rutin (isoform RhaB1) [Avila 2009]; 3.39 mM for hesperidin (isoform RhaB1) [Avila 2009]
Expression in Lactiplantibacillus plantarum: down-regulated (the enzyme activity is downregulated by D-glucose) [Avila 2009]; up-regulated (the enzyme activity is upregulated by L-rhamnose) [Avila 2009]
pH optimum in Lactiplantibacillus plantarum: 5 (isoform RhaB2) [Avila 2009]; 7 (isoform RhaB1) [Avila 2009]
pH range in Lactiplantibacillus plantarum: 4.4-5.5 (isoform RhaB2 maintains over 60% of its activity in the pH range from 4.4 to 5.5) [Avila 2009]; 5-7.5 (isoform RhaB1 maintains over 60% of its activity in the pH range from 5.0 to 7.5) [Avila 2009]
Temperature optimum in Lactiplantibacillus plantarum: 50 °C (isoform RhaB1) [Avila 2009]; 60 °C (isoform RhaB2) [Avila 2009]
Temperature range in Lactiplantibacillus plantarum: 30-60 °C (the enzyme shows relative activities over 64% from 30 to 60°C) [Avila 2009]; 50-70 °C (isoform RhaB2 is most active at temperatures between 50 and 70°C, still showing 70% relative activity at 70°C) [Avila 2009]
pH stability in Lactiplantibacillus plantarum: 3-9 (isoform RhaB1 remains active over a broad range of pH values, showing 90-100% remaining relative activities from pH 4.0 to 7.5, and over 40% at pH 3 and 9, after 5 h at 37°C) [Avila 2009]; 3-9 (the stability of isoform RhaB2 is lower than that of isoform RhaB1, with 80-85% enzymatic activity from pH 5.0 to 7.0, and only 17% and 12% at pH 3.0 and 9.0, respectively) [Avila 2009]
Thermal stability in Lactiplantibacillus plantarum: 55-65 °C (isoform RhaB2 retains 43% and 25% activity after 5 h incubation at 55°C and 65°C, respectively) [Avila 2009]
Cloning in Lactiplantibacillus plantarum: expressed in Escherichia coli BL21 S1 cells [Avila 2009]
Purification in Lactiplantibacillus plantarum: HiTrap chelating column chromatography, gel filtration [Avila 2009]
Names used in Lactiplantibacillus plantarum: RhaB1 (isoform) [Avila 2009]; RhaB2 (isoform) [Avila 2009]

Protein in Penicillium decumbens: studied in [Kim 2005, Pearson 2009]; naringinase: complex of beta-D-glucosidase and alpha-L-rhamnosidase [Magario 2009]
Substrates and products in Penicillium decumbens: 4-nitrophenyl alpha-L-rhamnopyranoside + H2O -> 4-nitrophenol + alpha-L-rhamnose [Kim 2005, Magario 2009]; 4-nitrophenyl alpha-L-rhamnoside + H2O -> alpha-L-rhamnose + 4-nitrophenol [Pearson 2009]
Inhibitors (-) in Penicillium decumbens: (2S,3R,4S)-benzyl-3,4-dihydroxy pyrrolidine (IC50 is 0.168 mM) [Kim 2005]; (2S,3R,4S)-deacetyl anisomycin (IC50 is 0.137 mM) [Kim 2005]; (2S,3S,4R)-benzyl-3,4-dihydroxy pyrrolidine (competitive) [Kim 2005]; (2S,3S,4R)-deacetyl anisomycin (competitive) [Kim 2005]; (2S,3S,4S)-anisomycin (competitive) [Kim 2005]; (2S,3S,4S)-deacetyl anisomycin (competitive) [Kim 2005]; design from aromatic amino acids and inhibitory potency of polyhydroxylated pyrrolidines, stereochemistry, overview [Kim 2005]; (1R,2S,6R,8S,8aS)-6-methyloctahydroindolizine-1,2,8-triol [Pearson 2009]; (2S,3S,4S)-2-methyl-3,4-dihydro-2H-pyrrole-3,4-diol [Pearson 2009]; (2S,3S,4S)-2-methylpyrrolidine-3,4-diol [Pearson 2009]; (3S,4R)-3,4-dihydroxy-5-spirocyclopropyl-DELTA-pyrroline [Pearson 2009]; (3S,4S)-3,4-dihydroxy-5-spirocyclopropyl-DELTA-pyrroline (72% inhibition at 1 mM) [Pearson 2009]; (6S,7S,8S)-4-azaspiro[2.5]octane-6,7,8-triol (72% inhibition at 1 mM) [Pearson 2009]; not inhibited by deoxyrhamnojirimycin and 5-C-spirocyclopropyl-(5-demethyl-1-deoxy)-L-fuconojirimycin [Pearson 2009]; [4-([[(2S,3S,4R)-3,4-dihydroxypyrrolidin-2-yl]methyl]amino)-5-hydroxy-6-methylpyridin-2-yl]methyl dihydrogen phosphate [Pearson 2009]; [4-([[(2S,3S,4S)-3,4-dihydroxypyrrolidin-2-yl]methyl]amino)-5-hydroxy-6-methylpyridin-2-yl]methyl dihydrogen phosphate [Pearson 2009]
Ki in Penicillium decumbens: 0.0026 mM for (2S,3S,4R)-deacetyl anisomycin (pH 6.7, 30°C, versus 4-nitrophenyl alpha-L-rhamnopyranoside) [Kim 2005]; 0.0029 mM for (2S,3R,4S)-benzyl-3,4-dihydroxy pyrrolidine (pH 6.7, 30°C, versus 4-nitrophenyl alpha-L-rhamnopyranoside) [Kim 2005]; 0.0029 mM for (2S,3S,4S)-deacetyl anisomycin (pH 6.7, 30°C, versus 4-nitrophenyl alpha-L-rhamnopyranoside) [Kim 2005]; 0.058 mM for (2S,3S,4S)-anisomycin (pH 6.7, 30°C, versus 4-nitrophenyl alpha-L-rhamnopyranoside) [Kim 2005]; 0.00003 mM for (1R,2S,6R,8S,8aS)-6-methyloctahydroindolizine-1,2,8-triol [Pearson 2009]; 0.00014 mM for (2S,3S,4S)-2-methyl-3,4-dihydro-2H-pyrrole-3,4-diol [Pearson 2009]; 0.003 mM for [4-([[(2S,3S,4S)-3,4-dihydroxypyrrolidin-2-yl]methyl]amino)-5-hydroxy-6-methylpyridin-2-yl]methyl dihydrogen phosphate [Pearson 2009]; 0.0032 mM for [4-([[(2S,3S,4R)-3,4-dihydroxypyrrolidin-2-yl]methyl]amino)-5-hydroxy-6-methylpyridin-2-yl]methyl dihydrogen phosphate [Pearson 2009]; 0.0055 mM for (2S,3S,4S)-2-methylpyrrolidine-3,4-diol [Pearson 2009]; 0.057 mM for (3S,4R)-3,4-dihydroxy-5-spirocyclopropyl-DELTA-pyrroline [Pearson 2009]
IC50 in Penicillium decumbens: 0.137 mM for (2S,3R,4S)-deacetyl anisomycin (IC50 is 0.137 mM) [Kim 2005]; 0.168 mM for (2S,3R,4S)-benzyl-3,4-dihydroxy pyrrolidine (IC50 is 0.168 mM) [Kim 2005]
KM in Penicillium decumbens: 6.1 mM for 4-nitrophenyl alpha-L-rhamnopyranoside (60°C, pH 5.5) [Magario 2009]
Specific activity in Penicillium decumbens: 13.3 µmol/min/mg (60°C, pH 5.5) [Magario 2009]
pH optimum in Penicillium decumbens: 6.7 (assay at) [Kim 2005]
Temperature optimum in Penicillium decumbens: 30 °C (assay at) [Kim 2005]
pH stability in Penicillium decumbens: 3.5 (naringinase complex, unstable below) [Magario 2009]; 4.5-5 (naringinase complex, most stable within this range) [Magario 2009]
Thermal stability in Penicillium decumbens: 40-60 °C (at low enzyme concentration, activity rapidly decreases within the first 30 min incubation time but afterwards remains stable at about 45% of the initial value for 5 h. Addition of bovine serum albumine or increasing enzyme concentration up to 0.1 g/l renders the enzyme stable for 5 h without initial losses of activity) [Magario 2009]
Stability in Penicillium decumbens: addition of bovine serum albumine or increasing enzyme concentration up to 0.1 g/l renders the enzyme stable for 5 h without initial losses of activity [Magario 2009]
Names used in Penicillium decumbens: naringinase (complex of beta-D-glucosidase and alpha-L-rhamnosidase) [Magario 2009]; L-rhamnosidase [Pearson 2009]; naringinase [Pearson 2009]

Protein in Sphingomonas paucimobilis: FP2001 [Miake 2000]; rhaM (Q76LC4) (i.e. Pseudomonas paucimobilis, strain FP2001, JCM 10661, gene rhaM) [Miyata 2005]
Natural substrates and products in Sphingomonas paucimobilis: alpha-L-rhamnoside + H2O -> alpha-L-rhamnose + ? (alpha-L-rhamnose in glycolipids or glycosides) [Miake 2000]
Substrates and products in Sphingomonas paucimobilis: 4',5,7-trihydroxyflavanone 7-rhamnoglucoside + H2O -> 4',5,7-trihydroxyflavanone 7-glucoside + alpha-L-rhamnose [Miake 2000]; hesperidin + H2O -> hesperetin 7-glucoside + alpha-L-rhamnose [Miake 2000]; naringin + H2O -> beta-D-glucopyranosyl-2,3-dihydro-4',5,7-trihydroxyflavone + alpha-L-rhamnose [Miake 2000]; p-nitrophenyl alpha-L-rhamnoside + H2O -> p-nitrophenol + alpha-L-rhamnose [Miake 2000]; p-nitrophenyl-alpha-L-rhamnopyranoside + H2O -> p-nitrophenol + alpha-L-rhamnopyranose [Miake 2000]; proscillaridin A + H2O -> pyranosyl 3,14-dihydroxybufa-4,20,22-trienolid + alpha-L-rhamnose [Miake 2000]; quercitrin + H2O -> quercetin + L-rhamnose [Miake 2000]; rutin + H2O -> 3-glycosylquercetin + alpha-L-rhamnose [Miake 2000]; saikosaponin C + H2O -> ? + alpha-L-rhamnose [Miake 2000]
Metals and ions in Sphingomonas paucimobilis: Ca2+ (at 1 mM, serves as potential cofactor) [Miake 2000]
Activators (+) in Sphingomonas paucimobilis: L-rhamnose induces the enzyme at transcriptional level, mechanism [Miyata 2005]
Inhibitors (-) in Sphingomonas paucimobilis: Ba2+ [Miake 2000]; Cd2+ [Miake 2000]; Cu2+ [Miake 2000]; EDTA [Miake 2000]; EGTA [Miake 2000]; Pb2+ [Miake 2000]; Zn2+ [Miake 2000]
KM in Sphingomonas paucimobilis: 0.06 mM for hesperidin [Miake 2000]; 0.07 mM for proscillaridin A [Miake 2000]; 0.13 mM for rutin [Miake 2000]; 0.17 mM for naringin [Miake 2000]; 0.88 mM for saikosaponin C [Miake 2000]; 0.89 mM for quercitrin [Miake 2000]; 1.18 mM for p-nitrophenyl-alpha-L-rhamnopyranoside [Miake 2000]
Subunits in Sphingomonas paucimobilis: monomer (1 * 112000, SDS-PAGE) [Miake 2000]; the enzyme possesses a highly conserved C-terminal region [Miyata 2005]
Molecular weight in Sphingomonas paucimobilis: 112000 Da (gel filtration, SDS-PAGE) [Miake 2000]
pH optimum in Sphingomonas paucimobilis: 7.8 [Miake 2000]
pH range in Sphingomonas paucimobilis: 7-9 [Miake 2000]
Temperature optimum in Sphingomonas paucimobilis: 45 °C [Miake 2000]
Temperature range in Sphingomonas paucimobilis: 30-50 °C [Miake 2000]
pH stability in Sphingomonas paucimobilis: 5.5-9 [Miake 2000]
Thermal stability in Sphingomonas paucimobilis: 8-40 °C (stable below 40°C for 1 h) [Miake 2000]
Storage in Sphingomonas paucimobilis: -20°C, several months, no loss of activity [Miake 2000]
Cloning in Sphingomonas paucimobilis: gene rhaM, contsruction of a genomic library, DNA and mino acid sequence determination and analysis, expression in Escherichia coli [Miyata 2005]
Purification in Sphingomonas paucimobilis: recombinant Rham from Escherichia coli [Miyata 2005]
Names used in Sphingomonas paucimobilis: the enzyme belongs to the bacterial subfamily of the glycoside hydrolase family 2 [Miyata 2005]; Rham [Miyata 2005]

Protein in Thermoclostridium stercorarium: studied in [Zverlov 2000]; ramA (Q9S3L0) [Kaur 2010, Puri 2010]
Natural substrates and products in Thermoclostridium stercorarium: alpha-L-rhamnoside + H2O -> alpha-L-rhamnose + ? (alpha-L-rhamnose in glycolipids or glycosides) [Zverlov 2000]
Substrates and products in Thermoclostridium stercorarium: 4',5,7-trihydroxyflavanone 7-rhamnoglucoside + H2O -> 4',5,7-trihydroxyflavanone 7-glucoside + alpha-L-rhamnose [Zverlov 2000]; hesperidin + H2O -> hesperetin 7-glucoside + alpha-L-rhamnose [Zverlov 2000]; naringin + H2O -> beta-D-glucopyranosyl-2,3-dihydro-4',5,7-trihydroxyflavone + alpha-L-rhamnose [Zverlov 2000]; p-nitrophenyl alpha-L-rhamnoside + H2O -> p-nitrophenol + alpha-L-rhamnose [Zverlov 2000]; 4-nitrophenyl-alpha-L-rhamnopyranoside + H2O -> alpha-L-rhamnose + 4-nitrophenol [Kaur 2010]; naringin + H2O -> ? (citrus peel naringin) [Kaur 2010]; naringin + H2O -> ? (the free and immobilized enzymes achieve 76% and 67% hydrolysis of the naringin in Kinnow juice, respectively) [Puri 2010]
Inhibitors (-) in Thermoclostridium stercorarium: alpha-L-rhamnose [Zverlov 2000]; Cu2+ [Zverlov 2000]; Hg2+ [Zverlov 2000]; p-hydroxymercuribenzoate [Zverlov 2000]; SDS [Zverlov 2000]; Zn2+ [Zverlov 2000]
Specific activity in Thermoclostridium stercorarium: 0.46 µmol/min/mg (hesperidin) [Zverlov 2000]; 1.5 µmol/min/mg (naringin) [Zverlov 2000]; 82 µmol/min/mg (p-nitrophenyl-alpha-L-rhamnopyranoside) [Zverlov 2000]
Subunits in Thermoclostridium stercorarium: dimer (2 * 95000, SDS-PAGE, amino acid analysis) [Zverlov 2000]
Molecular weight in Thermoclostridium stercorarium: 95000 Da (SDS-PAGE, amino acid analysis) [Zverlov 2000]
pH optimum in Thermoclostridium stercorarium: 7.5 [Zverlov 2000]; 5.5 [Kaur 2010]; 6 (free enzyme) [Puri 2010]; 7.5 (enzyme immobilized in Ca2+ alginate beads) [Puri 2010]
Temperature optimum in Thermoclostridium stercorarium: 60 °C [Zverlov 2000, Kaur 2010]; 55 °C (free enzyme) [Puri 2010]; 60 °C (enzyme immobilized in Ca2+ alginate beads) [Puri 2010]
Temperature range in Thermoclostridium stercorarium: 42-68 °C [Zverlov 2000]; 70 °C (74% of maximum activity) [Kaur 2010]; 80 °C (36% of maximum activity) [Kaur 2010]
Thermal stability in Thermoclostridium stercorarium: 60 °C (stable up to) [Kaur 2010]; 50 °C (free enzyme, less than 50% loss of activityafter 3 h) [Puri 2010]
Cloning in Thermoclostridium stercorarium: expression in Escherichia coli, gene has no homology to other glycoside hydrolases [Zverlov 2000]; expression in Escherichia coli [Kaur 2010, Puri 2010]
Purification in Thermoclostridium stercorarium: of the recombinant protein [Zverlov 2000]
Application in Thermoclostridium stercorarium: degradation (recombinant rhamnosidase is thermostable and highly active for naringin hydrolysis up to more than 77%, thus producing L-rhamnose and prunin from citrus peel waste) [Kaur 2010]; synthesis (immobilization of recombinant enzyme on Ca2+ alginate beads. Immobilization enables its reutilization up to 9 hydrolysis batches without an appreciable loss in activity) [Puri 2010]
Names used in Thermoclostridium stercorarium: alpha-L-rhamnosidase Ram A [Zverlov 2000]; RamA [Kaur 2010]

Protein in Penicillium sp.: studied in [Romero 1985, Provencher 1994]; immobilization of narginase [Manjon 1985, Turecek 1986, Jimeno 1987]
Natural substrates and products in Penicillium sp.: alpha-L-rhamnoside + H2O -> alpha-L-rhamnose + ? (alpha-L-rhamnose in glycolipids or glycosides) [Romero 1985, Manjon 1985, Turecek 1986, Jimeno 1987, Provencher 1994]
Substrates and products in Penicillium sp.: 4',5,7-trihydroxyflavanone 7-rhamnoglucoside + H2O -> 4',5,7-trihydroxyflavanone 7-glucoside + alpha-L-rhamnose [Romero 1985, Turecek 1986, Jimeno 1987]; naringin + H2O -> beta-D-glucopyranosyl-2,3-dihydro-4',5,7-trihydroxyflavone + alpha-L-rhamnose [Romero 1985, Turecek 1986, Jimeno 1987]; p-nitrophenyl alpha-L-rhamnoside + H2O -> p-nitrophenol + alpha-L-rhamnose [Romero 1985, Manjon 1985, Turecek 1986, Provencher 1994]; p-nitrophenyl-alpha-L-rhamnopyranoside + H2O -> p-nitrophenol + alpha-L-rhamnopyranose [Romero 1985]; convallotoxin + H2O -> strophantidin + alpha-L-rhamnose [Turecek 1986]; frangulin + H2O -> frangula emodin + alpha-L-rhamnose [Turecek 1986]; periplor alpha-L-rhamnoside + H2O -> periplogenin + alpha-L-rhamnose [Turecek 1986]; quercitrin + H2O -> quercetin + L-rhamnose [Turecek 1986]; scilliglaucosidin alpha-L-rhamnoside + H2O -> scilliglaucosidin + alpha-L-rhamnose [Turecek 1986]; scilliphaeosidin alpha-L-rhamnoside + H2O -> scilliphaeosidin + alpha-L-rhamnose [Turecek 1986]
Inhibitors (-) in Penicillium sp.: alpha-L-rhamnose [Romero 1985, Manjon 1985, Jimeno 1987]; glucose [Romero 1985, Manjon 1985, Jimeno 1987]; 6-deoxy-D-glucose (competitive) [Manjon 1985]; five-membered ring azasugars (with L-rhamnose configuration, substitution at the nitrogen shifts the inhibition mechanism from mixed to competitive) [Provencher 1994]
KM in Penicillium sp.: 1.52 mM for p-nitrophenyl-alpha-L-rhamnoside [Romero 1985]; 2.8 mM for naringin (immobilized, narginase activity) [Romero 1985, Jimeno 1987]; 7 mM for naringin (soluble, narginase activity) [Romero 1985, Jimeno 1987]
Source tissue in Penicillium sp.: commercial preparation [Romero 1985, Manjon 1985, Turecek 1986, Jimeno 1987]
pH optimum in Penicillium sp.: 3.5 [Romero 1985]; 3.5 (no change upon immobilization) [Manjon 1985]
pH range in Penicillium sp.: 2.5-5 [Romero 1985, Manjon 1985, Jimeno 1987]
Temperature optimum in Penicillium sp.: 57 °C [Romero 1985, Jimeno 1987]
Temperature range in Penicillium sp.: 35-75 °C [Romero 1985]
Thermal stability in Penicillium sp.: 57 °C (immobilized enzyme, 6 months) [Manjon 1985]
Storage in Penicillium sp.: 3-5°C, pH 3.5, potassium hydrogen phthalate /HCl buffer, immobilized enzyme, 1 year, 10-15% loss of activity [Manjon 1985]; stability of immobilized enzyme [Jimeno 1987]
Organic solvents in Penicillium sp.: CCl4 (immobilized naringinase is stable) [Turecek 1986]; CH2Cl2 (immobilized naringinase is stable) [Turecek 1986]; CHCl3 (immobilized naringinase is stable) [Turecek 1986]; cyclohexane (immobilized naringinase is stable) [Turecek 1986]; ethylacetate (immobilized naringinase is stable) [Turecek 1986]; toluene (immobilized naringinase is stable) [Turecek 1986]
Application in Penicillium sp.: synthesis (synthesis of aglycones from glycosides) [Turecek 1986]; nutrition (debittering of fruit juice) [Jimeno 1987]
Names used in Penicillium sp.: narginase: complex of beta-D-glucosidase and alpha-L-rhamnosidase [Romero 1985, Manjon 1985]

Protein in Bacteroides JY-6: studied in [Jang 1996]
Natural substrates and products in Bacteroides JY-6: alpha-L-rhamnoside + H2O -> alpha-L-rhamnose + ? (alpha-L-rhamnose in glycolipids or glycosides) [Jang 1996]
Substrates and products in Bacteroides JY-6: 4',5,7-trihydroxyflavanone 7-rhamnoglucoside + H2O -> 4',5,7-trihydroxyflavanone 7-glucoside + alpha-L-rhamnose [Jang 1996]; hesperidin + H2O -> hesperetin 7-glucoside + alpha-L-rhamnose [Jang 1996]; naringin + H2O -> beta-D-glucopyranosyl-2,3-dihydro-4',5,7-trihydroxyflavone + alpha-L-rhamnose [Jang 1996]; neohesperidin + H2O -> 5-hydroxy-2-(3-hydroxy-4-methoxyphenyl)-4-oxo-3,4-dihydro-2H-chromen-7-yl beta-D-glucopyranoside + alpha-L-rhamnose [Jang 1996]; p-nitrophenyl alpha-L-rhamnoside + H2O -> p-nitrophenol + alpha-L-rhamnose [Jang 1996]; p-nitrophenyl-alpha-L-rhamnopyranoside + H2O -> p-nitrophenol + alpha-L-rhamnopyranose [Jang 1996]; poncirin + H2O -> poncirein + alpha-L-rhamnose [Jang 1996]; rutin + H2O -> 3-glycosylquercetin + alpha-L-rhamnose [Jang 1996]; saikosaponin C + H2O -> ? + alpha-L-rhamnose [Jang 1996]
Inhibitors (-) in Bacteroides JY-6: 6-deoxy-D-glucose (competitive) [Jang 1996]; alpha-L-rhamnose (competitive) [Jang 1996]; Cu2+ (50% inhibition at 2 mM) [Jang 1996]; Fe3+ [Jang 1996]; L-fucose (competitive) [Jang 1996]; L-Mannose (competitive) [Jang 1996]; p-chlormercuriphenylsulfonic acid (modification of cysteines) [Jang 1996]; Pb2+ [Jang 1996]; Zn2+ [Jang 1996]
Ki in Bacteroides JY-6: 2 mM for Cu2+ [Jang 1996]
KM in Bacteroides JY-6: 0.29 mM for p-nitrophenyl-alpha-L-rhamnopyranoside [Jang 1996]; 0.82 mM for neohesperidin [Jang 1996]; 0.89 mM for naringin [Jang 1996]; 0.93 mM for poncirin [Jang 1996]; 1.33 mM for hesperidin [Jang 1996]; 1.44 mM for rutin [Jang 1996]; 1.6 mM for saikosaponin C [Jang 1996]
Specific activity in Bacteroides JY-6: 89.9 µmol/min/mg [Jang 1996]
Subunits in Bacteroides JY-6: dimer (2 * 120000, SDS-PAGE) [Jang 1996]
Molecular weight in Bacteroides JY-6: 120000 Da (2 * 120000, SDS-PAGE) [Jang 1996]; 240000 Da (gel filtration, SDS-PAGE) [Jang 1996]
pH optimum in Bacteroides JY-6: 7 [Jang 1996]
pH range in Bacteroides JY-6: 5-9 [Jang 1996]

Protein in Alternaria alternata: studied in [Zhang 2018]
Substrates and products in Alternaria alternata: 4-nitrophenyl alpha-L-rhamnopyranoside + H2O -> 4-nitrophenol + alpha-L-rhamnopyranose [Zhang 2018]; hesperidin + H2O -> hesperetin 7-O-beta-D-glucoside + alpha-L-rhamnose [Zhang 2018]; the enzyme can not hydrolyze ginsenoside Rg2 or saikosaponin C [Zhang 2018]; naringin + H2O -> beta-D-glucopyranosyl-2,3-dihydro-4',5,7-trihydroxyflavone + alpha-L-rhamnose [Zhang 2018]; neohesperidin + H2O -> 5-hydroxy-2-(3-hydroxy-4-methoxyphenyl)-4-oxo-3,4-dihydro-2H-chromen-7-yl beta-D-glucopyranoside + alpha-L-rhamnose [Zhang 2018]; quercitrin + H2O -> quercetin + alpha-L-rhamnose [Zhang 2018]; rutin + H2O -> isoquercitrin + alpha-L-rhamnose [Zhang 2018]
Metals and ions in Alternaria alternata: Al3+ (2 mM, 1.25fold activation) [Zhang 2018]; Ba2+ (2 mM, 1.35fold activation) [Zhang 2018]
Inhibitors (-) in Alternaria alternata: Co2+ (2 mM, 36% loss of activity) [Zhang 2018]; Cu2+ (2 mM, 53% loss of activity) [Zhang 2018]; Mg2+ (2 mM, slight inhibition) [Zhang 2018]; Mn2+ (2 mM, slight inhibition) [Zhang 2018]; Ni2+ (2 mM, complete loss of activity) [Zhang 2018]; Zn2+ (2 mM, slight inhibition) [Zhang 2018]
KM in Alternaria alternata: 4.16 mM for 4-nitrophenyl alpha-L-rhamnopyranoside (pH 5.5, 50°C) [Zhang 2018]
Specific activity in Alternaria alternata: 21.7 µmol/min/mg (purified enzyme, pH 5.5, 50°C) [Zhang 2018]
Localisation in Alternaria alternata: intracellular [Zhang 2018]
Source tissue in Alternaria alternata: mycelium [Zhang 2018]
Subunits in Alternaria alternata: dimer (1 * 66000, SDS-PAGE) [Zhang 2018]
Molecular weight in Alternaria alternata: 66000 Da (SDS-PAGE) [Zhang 2018]; 135000 Da (gel filtration) [Zhang 2018]
pH optimum in Alternaria alternata: 5.5 (substrate: 4-nitrophenyl alpha-L-rhamnopyranoside) [Zhang 2018]
Temperature optimum in Alternaria alternata: 60 °C [Zhang 2018]
Temperature range in Alternaria alternata: 40-70 °C (40°C: about 55% of maximal activity, 70°C: about 30% of maximal activity) [Zhang 2018]
pH stability in Alternaria alternata: 4-8 (12 h, 4°C, most of its activity is retained) [Zhang 2018]
Thermal stability in Alternaria alternata: 30-50 °C (4 h, residual enzyme activity is more than 60%) [Zhang 2018]; 50 °C (t1/2: 630 min) [Zhang 2018]; 55 °C (t1/2: 240 min) [Zhang 2018]; 60 °C (t1/2: 59.5 min) [Zhang 2018]; 65 °C (t1/2: 45.9 min) [Zhang 2018]
Application in Alternaria alternata: food industry (the enzyme is used to enhance wine aromas or to debitter citrus juices by releasing L-rhamnose) [Zhang 2018]

References:
[Romero 1985] Romero, C.; Manjon, A.; Bastida, J.; Iborra, J.L. A method for assaying the rhamnosidase activity of naringinase (1985), Anal. Biochem., 149, 566-571.
[Manjon 1985] Manjon, A.; Bastida, J.; Romero, A.; Jimeno, A.; Iborra, J.L. Immobilization of nariginase on glycophase-coated porous glass (1985), Biotechnol. Lett., 7, 477-482.
[Turecek 1986] Turecek, P.; Pittner, F. Simple enzyme reactors suitable for the byproduct-free preparation of the agyclones of naturally occurring glycosides under mild conditions (1986), Appl. Biochem. Biotechnol., 13, 1-13.
[Jimeno 1987] Jimeno, A.; Manjon, A.; Canovas, M.; Iborra, J.L. Use of narginase immobilized on glycophase-coated glass for fruit juice debittering (1987), Process Biochem., 22, 13-16.
[Provencher 1994] Provencher, L.; Steensma, D.H.; Wong, C.H. Five-membered ring azasugars as potent inhibitors of alpha-L-rhamnosidase (naringinase) from Penicillium decumbens (1994), Bioorg. Med. Chem., 2, 1179-1188.
[Jang 1996] Jang, I.S.; Kim, D.H. Purification and characterization of alpha-L-rhamnosidase from Bacteroides JY-6, a human intestinal bacterium (1996), Biol. Pharm. Bull., 19, 1546-1549.
[Zverlov 2000] Zverlov, V.V.; Hertel, C.; Bronnenmeier, K.; Hroch, A.; Kellermann, J.; Schwarz, W.H. The thermostable alpha-L-rhamnosidase RamA of Clostridium stercorarium: biochemical characterization and primary structure of a bacterial alpha-L-rhamnoside hydrolase, a new type of inverting glycoside hydrolase (2000), Mol. Microbiol., 35, 173-179.
[Miake 2000] Miake, F.; Satho, T.; Takesue, H.; Yanagida, F.; Kashige, N.; Watanabe, K. Purification and characterization of intracellular alpha-L-rhamnosidase from Pseudomonas paucimobilis FP2001 (2000), Arch. Microbiol., 173, 65-70.
[Kim 2005] Kim, J.H.; Curtis-Long, M.J.; Seo, W.D.; Lee, J.H.; Lee, B.W.; Yoon, Y.J.; Kang, K.Y.; Park, K.H. alpha-Rhamnosidase inhibitory activities of polyhydroxylated pyrrolidine (2005), Bioorg. Med. Chem. Lett., 15, 4282-4285.
[Miyata 2005] Miyata, T.; Kashige, N.; Satho, T.; Yamaguchi, T.; Aso, Y.; Miake, F. Cloning, sequence analysis, and expression of the gene encoding Sphingomonas paucimobilis FP2001 alpha-L -rhamnosidase (2005), Curr. Microbiol., 51, 105-109.
[Magario 2009] Magario, I.; Neumann, A.; Oliveros, E.; Syldatk, C. Deactivation kinetics and response surface analysis of the stability of alpha-L-rhamnosidase from Penicillium decumbens (2009), Appl. Biochem. Biotechnol., 152, 29-41.
[Pearson 2009] Pearson, M.S.; Floquet, N.; Bello, C.; Vogel, P.; Plantier-Royon, R.; Szymoniak, J.; Bertus, P.; Behr, J.B. The spirocyclopropyl moiety as a methyl surrogate in the structure of L-fucosidase and L-rhamnosidase inhibitors (2009), Bioorg. Med. Chem., 17, 8020-8026.
[Avila 2009] Avila, M.; Jaquet, M.; Moine, D.; Requena, T.; Pelaez, C.; Arigoni, F.; Jankovic, I. Physiological and biochemical characterization of the two alpha-L-rhamnosidases of Lactobacillus plantarum NCC245 (2009), Microbiology, 155, 2739-2749.
[Kaur 2010] Kaur, A.; Singh, S.; Singh, R.; Schwarz, W.; Puri, M. Hydrolysis of citrus peel naringin by recombinant alpha-L-rhamnosidase from Clostridium stercorarium (2010), J. Chem. Technol. Biotechnol., 85, 1419-1422.
[Puri 2010] Puri, M.; Kaur, A.; Singh, R.; Schwarz, W.; Kaur, A. One-step purification and immobilization of His-tagged rhamnosidase for naringin hydrolysis (2010), Process Biochem., 45, 451-456.
[Zhang 2018] Zhang, T.; Yuan, W.; Li, M.; Miao, M.; Mu, W. Purification and characterization of an intracellular alpha-L-rhamnosidase from a newly isolated strain, Alternaria alternata SK37.001 (2018), Food Chem., 269, 63-69 .
[Borzova 2022] Borzova, N.; Gudzenko, O.; Varbanets, L. alpha-L-Rhamnosidase from Penicillium tardum and its application for biotransformation of Citrus rhamnosides (2022), Appl. Biochem. Biotechnol., 194, 4915-4929.